Receptor: HAS2
Organism: Homo sapiens
Protein name: Hyaluronan synthase 2

Ligands in cell-cell communication lists:
1. CD44 (CD44 antigen): listed by Baccin 2019 (via LIANA), HPMR (via LIANA), NicheNet v2; most lists have ligand and receptor the other way round
2. HMMR (Hyaluronan mediated motility receptor): listed by Baccin 2019 (via LIANA), HPMR (via LIANA), OmniPath ligrecextra; most lists have ligand and receptor the other way round; PMID 1376732